SynGO synapse annotation of Sgip1
GO-CAM causal activity model. Organism: Mus musculus.
Rationale: Figure 1: SGIP1α (854AA protein isoform from SGIP1 gene) interacts with Syt1 as shown by GST-pull down assays show reverse-IP Figure 2: SGIP1α co-localized with SYT1 in cultured hippocampal neurons. Figure 2,3: SGIP1α shRNA knockdown selectively impaired the internalization of Syt1 but not synaptophysin or VAMP2 from the neuronal surface authors conclude; "Together, our data clearly demonstrate that SGIP1α functions as a selective adaptor for Syt1 for its endocytic retrieval and sorting into SVs. Thus we propose the compensatory fail-safe mechanism in which SGIP1α joins a group of proteins with stonin2 and SV2A/B, allowing synapses to ensure the accurate sorting of Syt1 for subsequent neurotransmission.". Experimental description: M&M: "Primary rat hippocampal or cortical neurons derived from embryonic day 18 Sprague Dawley fetal rats of either sex were prepared as described previously" "We generated full-length SGIP1α (NM_001285852.1) by inserting additional amino acid sequence in GFP-SGIP1 template by PCR and then ligated into the XhoI-KpnI sites in HA-C1 vector and FLAG-C1 vector. By application of PCR site-directed mutagenesis, we prepared several SGIP1 mutation constructs: HA-SGIP1α-μHD (aa 550-854)" mouse sequence that is over-expressed (hence we annotate against mouse protein, not the rat host system); Q8VD37-6 is the 854AA isoform, and uniprot gave this isoform the synonym SGIP1alpha. antibody: Anti-SGIP1 was purchased from Sigma-Aldrich (Merck, Darmstadt, Germany)
Gene products: Sgip1

Annotated activities:
1. activity of Sgip1 [PMID 31053155]
   part of: synaptic vesicle endocytosis [PMID 31053155]